Candidate Homo sapiens genes, from OCR of the figure and alias matching: H19, CTNNB1, MTOR, APC, FADD
Candidate Mus musculus genes, from OCR of the figure and alias matching: H19, Ctnnb1, Mtor, Apc, ras, Fadd

Caption: Molecular targets of H19 in various oncogenic signaling pathways. H19 regulates the phosphorylation of PI3K and Akt in PI3K/Akt signaling pathway. H19 targets the key component of canonical Wnt/β-catenin signaling pathway, increase the level of β-catenin. In NF-κB signaling pathway, H19 modulates the phosphorylation of IκBα, p65, and p50 to regulate cell processes. H19 activates the phosphorylation of ERK1/2, JNK, and p38 in MAPK signaling pathway. H19 activates the phosphorylation of STAT and inhibits the expression of SOCS in STAT signaling pathway. Furthermore, H19 regulates apoptosis signaling pathway by targeting Bcl-2, FADD, caspase-8, and caspase-3. Finally, H19 regulates cell proliferation, proliferation, migration and invasion, angiogenesis, drug resistance and apoptosis by directly/indirectly acting on the above key molecules of signaling pathways.
Paper: Long Noncoding RNA H19: A Novel Therapeutic Target Emerging in Oncology Via Regulating Oncogenic Signaling Pathways. Baokang Wu, et al. Front Cell Dev Biol. 2021;9:796740. PMC8716783, F2
Pathway figure: Long Noncoding RNA H19: A Novel Therapeutic Target Emerging in Oncology Via Regulating Oncogenic Signaling Pathways
